Data on one enzyme class from the literature (BRENDA) (part 1 of 2)

Reaction and mechanism:
- ATP + [tubulin]-L-glutamate + L-glutamate = [tubulin]-(gamma-L-glutamyl)-L-glutamate + ADP + phosphate (the enzymatic mechanism of microtubule glutamylation involves two distinct steps: initiation and elongation); Tetrahymena thermophila [Wloga 2008a]

Natural substrates and products:
- Ttll1p and Ttll9p are tubulin tyrosine ligase domain proteins, that act as alpha-tubulin-preferring glutamyl ligase enzymes, TTLL1- and TLLL9-type enzymes are highly conserved but are absent from higher plants and fungi, overview; Tetrahymena thermophila [Wloga 2008a]
- ATP + [alpha/beta-tubulin]-(alpha-L-glutamyl-gamma-L-glutamyl)-L-glutamate + n L-glutamate -> [alpha/beta-tubulin]-(gamma-(poly-alpha-L-glutamyl)-L-glutamyl)-L-glutamate + n ADP + n phosphate ((1c)); Crithidia fasciculata [Westermann 1999b]
- ATP + [alpha/beta-tubulin]-(gamma-L-glutamyl)-L-glutamate + L-glutamate -> [alpha/beta-tubulin]-(alpha-L-glutamyl-gamma-L-glutamyl)-L-glutamate + ADP + phosphate ((1b)); Crithidia fasciculata [Westermann 1999b]
- ATP + [alpha/beta-tubulin]-L-glutamate + L-glutamate -> [alpha/beta-tubulin]-(gamma-L-glutamyl)-L-glutamate + ADP + phosphate ((1a)); Crithidia fasciculata [Westermann 1999b]
- ATP + alpha-tubulin + L-glutamate -> L-glutamyl-alpha-tubulin + ADP + phosphate (glutamylation on alpha-tubulin is not essential but is required for efficiency of assembly and function of a subset of microtubule-based organelles, the spatial restriction of modifying enzymes appears to be a major mechanism that drives differential glutamylation at the subcellular level); Tetrahymena thermophila [Wloga 2008a]
- n ATP + [alpha-tubulin]-L-glutamate + n L-glutamate -> [alpha-tubulin]-(gamma-(poly-alpha-L-glutamyl)-L-glutamyl)-L-glutamate + n ADP + n phosphate (overall reaction); Mus musculus [Regnard 1998, Bodakuntla 2021, Regnard 1999, Janke 2005]
- n ATP + [alpha-tubulin]-L-glutamate + n L-glutamate -> [alpha-tubulin]-(gamma-(poly-alpha-L-glutamyl)-L-glutamyl)-L-glutamate + n ADP + n phosphate (overall reaction, higher activity compared to beta-tubulin); Mus musculus [Regnard 2003]
- n ATP + [alpha/beta-tubulin]-L-glutamate + n L-glutamate -> [alpha/beta-tubulin]-(gamma-(poly-alpha-L-glutamyl)-L-glutamyl)-L-glutamate + n ADP + n phosphate (overall reaction. The enzyme incorporates glutamic acid preferentially into the more acidic variants of both alpha- and beta-tubulins); Crithidia fasciculata [Westermann 1999b]
- n ATP + [beta-tubulin]-L-glutamate + n L-glutamate -> [beta-tubulin]-(gamma-(poly-alpha-L-glutamyl)-L-glutamyl)-L-glutamate + n ADP + n phosphate (overall reaction); Mus musculus [Regnard 1998, Regnard 1999, Regnard 2003]
- n ATP + [tubulin]-L-glutamate + n L-glutamate -> [tubulin]-(gamma-(poly-alpha-L-glutamyl)-L-glutamyl)-L-glutamate + n ADP + n phosphate; Mus musculus [Mahalingan 2020]
- n ATP + [tubulin]-L-glutamate + n L-glutamate -> [tubulin]-(gamma-(poly-alpha-L-glutamyl)-L-glutamyl)-L-glutamate + n ADP + n phosphate (overall reaction); Homo sapiens [Van Dijk 2008]
- n ATP + [tubulin]-L-glutamate + n L-glutamate -> [tubulin]-(gamma-(poly-alpha-L-glutamyl)-L-glutamyl)-L-glutamate + n ADP + n phosphate (overall reaction, the enzyme has an initiating activity with a preference for alpha-tubulin, but also shows partial activity on beta-tubulin); Mus musculus [Ikegami 2010]
- n ATP + [tubulin]-L-glutamate + n L-glutamate -> [tubulin]-(gamma-(poly-alpha-L-glutamyl)-L-glutamyl)-L-glutamate + n ADP + n phosphate (overall reaction, the enzyme initiates microtubule glutamylation specifically on alpha-tubulin); Drosophila melanogaster [Devambez 2017]
- n ATP + [tubulin]-L-glutamate + n L-glutamate -> [tubulin]-(gamma-(poly-alpha-L-glutamyl)-L-glutamyl)-L-glutamate + n ADP + n phosphate (overall reaction, up to 70 mol of L-glutamate is incorporated per alphabeta-heterodimer); Crithidia fasciculata [Westermann 1999a]

Substrates and products:
- EB3 protein and HMG-B1 are no substrates for isoform TTLL4; Homo sapiens [Van Dijk 2008]
- TTLL1 is an alpha-tubulin preferring polyglutamylase. TTLL1 is solely active as part of a multiprotein complex, that can potentially contain exchangeable regulatory subunits; Mus musculus [van Dijk 2007]
- isoform TTLL6 has barely any activity on unmodified recombinant human alpha1A/betaIII microtubules, but about 20fold higher activity on detyrosinated alpha1A-Y/betaIII microtubules where the alpha-tail has a terminal glutamate with an available alpha-carboxyl group; Mus musculus [Mahalingan 2020]
- microtubules are much better substrates than unpolymerized tubulin, and the reaction is very specific for L-glutamate, other amino acids (D-Glu, L-Asp, L-Gln, L-Asn, L-Ser, L-Lys, L-Leu, and L-Gly) or glutamate analogues (RGlu-Glu, çGlu-Glu, Iso-Gln, N-acetyl-Glu, norvaline, GABA, and Gla) not being substrates. Moreover, glutamyl units are added sequentially onto tubulin, leading to progressive elongation of the polyglutamyl side chains. Side chains of 1-6 or 7 glutamyl units are obtained with microtubules, whereas much longer side chains (up to 15-20 units) are formed with unpolymerized tubulin; Mus musculus [Regnard 1998]
- synthetic peptides related to the carboxyterminal end of brain alpha- and beta-tubulin are subject to polyglutamylation if they display a free alpha-carboxylate group of a glutamic acid residue; Crithidia fasciculata [Westermann 1999a]
- synthetic peptides with an oligoglutamyl side chain, corresponding to the carboxyterminal end of brain alpha- and beta-tubulins, are accepted by the enzyme, albeit at low efficiency. The enzyme elongates the side chain by up to 3 and 5 residues, respectively. The presence of D-Glu, L-Tyr, Gly, L-Asp in 10-100fold excess over L-Glu do not affect the glutamylation activity. While mammalian brain tubulin is effectively polyglutamylated by the Crithidia enzyme, tubulin from HeLa cells is a poorer substrate; Crithidia fasciculata [Westermann 1999b]
- the enzyme is able to glutamylate both alpha- and beta-tubulin from mouse brain but only alpha-tubulin from HeLa cells; Mus musculus [Regnard 1999]
- the flagella-associated protein FAP234 functions in stabilization and intraflagellar transport-dependent transport of enzyme form TTLL9 by forming a complex with TTLL9 in the axoneme and cytoplasm; Chlamydomonas reinhardtii, Chlamydomonas reinhardtii CC-124 [Kubo 2014]
- ATP + [alpha-tubulin]-L-glutamate + L-glutamate -> ? (the enzyme catalyzes the MgATP-dependent addition of L-glutamate onto tubulin subunits. The enzyme is active with alpha- and beta-tubulin, respectively. Microtubules are much better substrates than unpolymerized tubulin, and the reaction is very specific for glutamate, other amino acids or glutamate analogues not being substrates. Moreover, glutamyl units are added sequentially onto tubulin, leading to progressive elongation of the polyglutamyl side chains. Side chains of one to six or seven glutamyl units are obtained with microtubules, whereas much longer side chains (up to 15-20 units) are formed with unpolymerized tubulin); Mus musculus [Regnard 1998]
- ATP + [beta-tubulin]-L-glutamate + L-glutamate -> ? (the enzyme catalyzes the MgATP-dependent addition of L-glutamate onto tubulin subunits. The enzyme is active with alpha- and beta-tubulin, respectively. Microtubules are much better substrates than unpolymerized tubulin, and the reaction is very specific for glutamate, other amino acids or glutamate analogues not being substrates. Moreover, glutamyl units are added sequentially onto tubulin, leading to progressive elongation of the polyglutamyl side chains. Side chains of one to six or seven glutamyl units are obtained with microtubules, whereas much longer side chains (up to 15-20 units) are formed with unpolymerized tubulin); Mus musculus [Regnard 1998]
- ATP + acidic nuclear phosphoprotein 32 family, member A + L-glutamate -> ? (low activity with isoform TTLL5); Homo sapiens [Van Dijk 2008]
- ATP + acidic nuclear phosphoprotein 32 family, member A + L-glutamate -> ? (very low activity with isoform TTLL4); Homo sapiens [Van Dijk 2008]
- ATP + acidic nuclear phosphoprotein 32 family, member B + L-glutamate -> ? (high activity with isoform TTLL4); Homo sapiens [Van Dijk 2008]
- ATP + acidic nuclear phosphoprotein 32 family, member B + L-glutamate -> ? (low activity with isoform TTLL5); Homo sapiens [Van Dijk 2008]
- ATP + alpha tubulin + L-glutamate -> ? (Ttll1p glutamylase preferentially modifies alpha-tubulin. It shows a chain-initiating activity); Tetrahymena thermophila, Tetrahymena thermophila SB210 [Wloga 2008b]
- ATP + alpha tubulin + L-glutamate -> ? (Ttll9p glutamylase preferentially modifies alpha-tubulin. It has primarily a chain-elongating activity); Tetrahymena thermophila, Tetrahymena thermophila SB210 [Wloga 2008b]
- ATP + alpha-tubulin + L-glutamate -> L-glutamyl-alpha-tubulin + ADP + phosphate (in an in vitro microtubule glutamylation assay, Ttll1p shows a chain-initiating activity while Ttll9p has primarily a chain-elongating activity. MALDI-TOF mass spectrometry analysis of glutamylated forms of ciliary alpha-tubulin); Tetrahymena thermophila [Wloga 2008a]
- ATP + B23 nucleophosmin + L-glutamate -> ? (highest activity with isoform TTLL4); Homo sapiens [Van Dijk 2008]
- ATP + B23 nucleophosmin + L-glutamate -> ? (low activity with isoform TTLL5); Homo sapiens [Van Dijk 2008]
- ATP + EB1 protein + L-glutamate -> ? (very low activity with isoform TTLL4); Homo sapiens [Van Dijk 2008]
- ATP + microtubule + L-glutamate -> ?; Homo sapiens [Van Dijk 2008]
- ATP + microtubule + L-glutamate -> ? (highest activity with isoform TTLL5); Homo sapiens [Van Dijk 2008]
- ATP + NF45 protein + L-glutamate -> ? (low activity with isoform TTLL5); Homo sapiens [Van Dijk 2008]
- ATP + NF45 protein + L-glutamate -> ? (very low activity with isoform TTLL4); Homo sapiens [Van Dijk 2008]
- ATP + NPN2 protein + L-glutamate -> ? (high activity with isoform TTLL4); Homo sapiens [Van Dijk 2008]
- ATP + NPN3 protein + L-glutamate -> ? (very low activity with isoform TTLL4); Homo sapiens [Van Dijk 2008]
- ATP + nucleosome assembly protein 1-like 1 + L-glutamate -> ?; Homo sapiens [Van Dijk 2008]
- ATP + nucleosome assembly protein 1-like 1 + L-glutamate -> ? (low activity with isoform TTLL5); Homo sapiens [Van Dijk 2008]
- ATP + nucleosome assembly protein 1-like 4 + L-glutamate -> ?; Homo sapiens [Van Dijk 2008]
- ATP + nucleosome assembly protein 1-like 4 + L-glutamate -> ? (high activity with isoform TTLL4); Homo sapiens [Van Dijk 2008]
- ATP + protein SET + L-glutamate -> ? (high activity with isoform TTLL5); Homo sapiens [Van Dijk 2008]
- ATP + protein SET + L-glutamate -> ? (very low activity with isoform TTLL4); Homo sapiens [Van Dijk 2008]
- n ATP + [alpha-tubulin]-(alpha-L-glutamyl-gamma-L-glutamyl)-L-glutamate + n L-glutamate -> [alpha-tubulin]-(gamma-(poly-alpha-L-glutamyl)-L-glutamyl)-L-glutamate + n ADP + n phosphate (no initiating activity, high elongation activity. The enzyme modifies both alpha- and beta-tubulin and shows a preference towards alpha-tubulin); Mus musculus [van Dijk 2007]
- n ATP + [alpha-tubulin]-L-glutamate + n L-glutamate -> [alpha-tubulin]-(gamma-(poly-alpha-L-glutamyl)-L-glutamyl)-L-glutamate + n ADP + n phosphate (high initiating activity, low elongation activity. High activity with alpha-tubulin, low activity with beta-tubulin. Upon overexpression in HeLa cells, TTLL5 modifies mostly alpha-tubulin); Mus musculus [van Dijk 2007]
- n ATP + [alpha-tubulin]-L-glutamate + n L-glutamate -> [alpha-tubulin]-(gamma-(poly-alpha-L-glutamyl)-L-glutamyl)-L-glutamate + n ADP + n phosphate (low initiating activity, high elongation activity. High activity with alpha-tubulin, low activity with beta-tubulin. Upon overexpression in HeLa cells, TTLL5 modifies mostly alpha-tubulin); Mus musculus [van Dijk 2007]
- n ATP + [alpha-tubulin]-L-glutamate + n L-glutamate -> [alpha-tubulin]-(gamma-(poly-alpha-L-glutamyl)-L-glutamyl)-L-glutamate + n ADP + n phosphate (low initiating activity, high elongation activity. The enzyme modifies both alpha- and beta-tubulin and shows a preference towards alpha-tubulin); Mus musculus [van Dijk 2007]
- n ATP + [beta-tubulin]-(alpha-L-glutamyl-gamma-L-glutamyl)-L-glutamate + n L-glutamate -> [beta-tubulin]-(gamma-(poly-alpha-L-glutamyl)-L-glutamyl)-L-glutamate + n ADP + n phosphate (no initiating activity, high elongation activity. The enzyme modifies both alpha- and beta-tubulin and shows a preference towards alpha-tubulin); Mus musculus [van Dijk 2007]
- n ATP + [beta-tubulin]-L-glutamate + n L-glutamate -> [beta-tubulin]-(gamma-(poly-alpha-L-glutamyl)-L-glutamyl)-L-glutamate + n ADP + n phosphate (high initiating activity, low elongation activity. High activity with alpha-tubulin, low activity with beta-tubulin); Mus musculus [van Dijk 2007]
- n ATP + [beta-tubulin]-L-glutamate + n L-glutamate -> [beta-tubulin]-(gamma-(poly-alpha-L-glutamyl)-L-glutamyl)-L-glutamate + n ADP + n phosphate (low initiating activity, high elongation activity. High activity with alpha-tubulin, low activity with beta-tubulin); Mus musculus [van Dijk 2007]
- n ATP + [beta-tubulin]-L-glutamate + n L-glutamate -> [beta-tubulin]-(gamma-(poly-alpha-L-glutamyl)-L-glutamyl)-L-glutamate + n ADP + n phosphate (low initiating activity, high elongation activity. The enzyme modifies both alpha- and beta-tubulin and shows a preference towards alpha-tubulin); Mus musculus [van Dijk 2007]
- n ATP + [modified porcine brain tubulin]-L-glutamate + n L-glutamate -> [modified porcine brain tubulin]-(gamma-(poly-alpha-L-glutamyl)-L-glutamyl)-L-glutamate + n ADP + n phosphate; Mus musculus [Mahalingan 2020]
- n ATP + [unmodified human tubulin]-L-glutamate + n L-glutamate -> [unmodified human tubulin]-(gamma-(poly-alpha-L-glutamyl)-L-glutamyl)-L-glutamate + n ADP + n phosphate; Mus musculus [Mahalingan 2020]

Cofactors:
- ATP; Tetrahymena thermophila [Wloga 2008a]
- ATP (optimal concentration of 1-2 mM, cannot be replaced by GTP or ATP-gamma-S); Crithidia fasciculata [Westermann 1999b]

Metals and ions:
- Mg2+; Tetrahymena thermophila [Wloga 2008a]
- Mg2+ (10 mM used in assay conditions); Mus musculus [Lacroix 2010]
- Mg2+ (2.4 mM used in assay conditions); Homo sapiens [Van Dijk 2008]
- Mg2+ (8 mM used in assay conditions); Mus musculus [Regnard 1999]
- Mg2+ (absolutely required with an optimal concentration of 6-8 mM); Mus musculus [Regnard 1998]
- Mg2+ (dependent on, optimal concentration of 5 mM); Crithidia fasciculata [Westermann 1999b]
- Mg2+ (required); Mus musculus [Janke 2005]
- Mg2+ (required, 8 mM used in assay conditions. The activity increases markedly with Mg2+ concentrations between 1 and 6 mM); Mus musculus [Regnard 1998]

Activators (+):
- glycerol (20% (v/v) leads to 10-15% increase in glutamylation activity); Crithidia fasciculata [Westermann 1999b]

Inhibitors (-):
- ATP (90% decrease of activity at 10 mM ATP); Crithidia fasciculata [Westermann 1999b]
- citrate (about 90% inhibition at 10 mM); Mus musculus [Regnard 1998]
- KCl (5-10 mM, strong inhibitory effect on the glutamylation reaction. 80 mM, 90% inhibition; strong inhibitory effect); Mus musculus [Regnard 1998]
- KCl (strong inhibition); Crithidia fasciculata [Westermann 1999b]
- Mg2+ (75% decrease of activity at 20 mM Mg2+); Crithidia fasciculata [Westermann 1999b]
- Na2SO4 (90% inhibition at 20 mM); Mus musculus [Regnard 1998]
- NaCl (5-10 mM, strong inhibitory effect on the glutamylation reaction. 40 mM NaCl, 50% inhibition; strong inhibitory effect); Mus musculus [Regnard 1998]
- NaCl (about 85% inhibition at 300 mM NaCl); Crithidia fasciculata [Westermann 1999b]
- Sodium acetate (100 mM, 50% onhibition); Mus musculus [Regnard 1998]
- Sodium citrate (90% inhibition at 10 mM); Mus musculus [Regnard 1998]
- Sodium sulfate (about 90% inhibition at 20 mM); Mus musculus [Regnard 1998]

KM:
- 0.0003 mM for [alpha/beta-tubulin]-L-glutamate (at pH 9.0, temperature not specified in the publication); Crithidia fasciculata [Westermann 1999b]
- 0.00773 mM for [unmodified human tubulin]-L-glutamate (pH and temperature not specified in the publication); Mus musculus [Mahalingan 2020]
- 0.00809 mM for [modified porcine brain tubulin]-L-glutamate (pH and temperature not specified in the publication); Mus musculus [Mahalingan 2020]
- 0.1 mM for ATP (30°C, pH 8.7); Mus musculus [Regnard 1998]
- 0.8 mM for L-glutamate (30°C, pH 8.7); Mus musculus [Regnard 1998]
- 0.8 mM for L-glutamate (at pH 9.0, temperature not specified in the publication); Crithidia fasciculata [Westermann 1999b]
- 3 mM for L-glutamate (30°C, pH 6.8); Mus musculus [Regnard 1998]

kcat:
- 0.0032 s-1 for [modified porcine brain tubulin]-L-glutamate (pH and temperature not specified in the publication); Mus musculus [Mahalingan 2020]
- 0.0037 s-1 for [unmodified human tubulin]-L-glutamate (pH and temperature not specified in the publication); Mus musculus [Mahalingan 2020]

Function:
- malfunction (along with the loss of axonemal curvature, the axonemes and tracheal epithelial cilia from enzyme knockout mice lose beating asymmetry which results in a reduction of cilia-generated fluid flow in trachea from the knockout mice. The mice display a significant accumulation of mucus in the nasal cavity, and also emit frequent coughing- or sneezing-like noises); Mus musculus [Ikegami 2010]
- malfunction (deletion of isoform TTLL1 prevents degeneration of Purkinje cells and of myelinated axons in peripheral nerves ine mice lacking the deglutamylase CCP1. Moreover, loss of TTLL1 leads to increased mitochondria motility in neurons); Mus musculus [Bodakuntla 2021]
- malfunction (disruption of the TTLL1 and TTLL9 genes decreases the rates of cell multiplication and phagocytosis. Cells lacking both genes had fewer cortical microtubules and show defects in the maturation of basal bodies); Tetrahymena thermophila [Wloga 2008b]
- malfunction (disruption of the TTLL1 and TTLL9 genes decreases the rates of cell multiplication and phagocytosis. Cells lacking both genes have fewer cortical microtubules and show defects in the maturation of basal bodies); Tetrahymena thermophila [Wloga 2008b]
- malfunction (isoform TTLL5 mutant flies are viable without any defect in vesicular axonal transport, synapse morphology and larval locomotion. Moreover, isoform TTLL5 mutant flies display normal negative geotaxis behavior and their lifespan is not altered); Drosophila melanogaster [Devambez 2017]
- malfunction (knockdown of ttll6 strongly reduces cilia tubulin glutamylation but only partially affects cilia structure and motility. Combined loss of function of ttll3 and ttll6 causes near complete loss of cilia motility and induced a variety of axonemal ultrastructural defects); Danio rerio [Pathak 2011]
- malfunction (loss of the tubulin polyglutamylase complex leads to aberrant, enhanced assembly of microtubules that penetrate the nucleus, which in turn leads to defects in nuclear shape, and disorganization of cytoplasmic actin that disrupts the YAP/TAZ pathway and cilium disassembly); Homo sapiens [Wang 2022]
- physiological function (enzyme-mediated ubulin polyglutamylation is essential for airway ciliary function through the regulation of beating asymmetry); Mus musculus [Ikegami 2010]
- physiological function (enzyme-meditated glutamylation of tubulin directly stimulates spastin-mediated severing of microtubules); Mus musculus [Lacroix 2010]
- physiological function (glutamylation on alpha-tubulin is not essential but is required for efficiency of assembly and function of a subset of microtubule-based organelles. Furthermore, the spatial restriction of modifying enzymes (TTLL1 and TTLL9) appears to be a major mechanism that drives differential glutamylation at the subcellular level); Tetrahymena thermophila [Wloga 2008b]
- physiological function (glutamylation on alpha-tubulin is not essential but is required for efficiency of assembly and function of a subset of microtubule-based organelles. Furthermore, the spatial restriction of modifying enzymes appears to be a major mechanism that drives differential glutamylation at the subcellular level); Tetrahymena thermophila [Wloga 2008b]
- physiological function (isoform TLL1 catalyses the excessive hyperglutamylation found in mice lacking the deglutamylase CCP1); Mus musculus [Bodakuntla 2021]
- physiological function (isoform TTLL5 is the major enzyme responsible for initiating neuronal mictotubule glutamylation specifically on alpha-tubulin); Drosophila melanogaster [Devambez 2017]
- physiological function (the enzyme catalyzes the posttranslational formation of polyglutamyl side chains onto alpha- and beta-tubulin. The length of the polyglutamyl side chain regulates the interaction between tubulin and various microtubule-associated proteins); Mus musculus [Regnard 1998]
- physiological function (the enzyme plays mechanistically distinct roles in the regulation of nuclear shape and cilium disassembly); Homo sapiens [Wang 2022]

Expression:
- up-regulated (enzyme activity is maximal in G2-phase and decreases during M-phase of the cell cycle); Mus musculus [Regnard 1999]

Localisation:
- axoneme; Chlamydomonas reinhardtii [Kubo 2014]
- cilium; Danio rerio, Mus musculus [Pathak 2011, van Dijk 2007]
- cilium (Ttll9p); Tetrahymena thermophila [Wloga 2008a]
- cilium (Ttll9p is mainly localized in cilia); Tetrahymena thermophila [Wloga 2008b]
- cytoplasm; Chlamydomonas reinhardtii [Kubo 2014]
- cytoskeleton; Crithidia fasciculata [Westermann 1999b]
- flagellar basal body; Mus musculus [van Dijk 2007]
- flagellar basal body (Ttll1p); Tetrahymena thermophila [Wloga 2008a]
- flagellar basal body (Ttll1p localizes primarily to the basal bodies of oral and somatic cilia); Tetrahymena thermophila [Wloga 2008b]
- microtubule; Tetrahymena thermophila [Wloga 2008a]

Source tissue:
- brain; Mus musculus, Drosophila melanogaster [Regnard 1998, Regnard 1999, Devambez 2017, Janke 2005, Mahalingan 2020]
- brain (high expression); Mus musculus [van Dijk 2007]
- brain (highest expression); Mus musculus [Regnard 2003]
- colon; Mus musculus [Regnard 2003]
- gut; Mus musculus [Regnard 2003]
- heart; Mus musculus [Regnard 2003]
- HEK-293T cell; Homo sapiens [Wang 2022]
- HeLa cell; Homo sapiens [Van Dijk 2008]
- kidney; Mus musculus [Regnard 2003]
- lung; Mus musculus [Regnard 2003]
- MDCK cell (TTLL5 localizes to both basal bodies and cilia); Mus musculus [van Dijk 2007]
- MDCK cell (TTLL6 localizes to both basal bodies and cilia); Mus musculus [van Dijk 2007]
- muscle; Mus musculus [Regnard 2003]
- nervous system; Drosophila melanogaster [Devambez 2017]
- neuron; Mus musculus [van Dijk 2007, Bodakuntla 2021]
- ovary; Mus musculus [Regnard 2003]
- PCC7-AzaR1 1009 cell; Mus musculus [Regnard 2003]
- retinal pigment epithelium cell; Homo sapiens [Wang 2022]
- small intestine; Mus musculus [Regnard 2003]
- testis; Mus musculus [Regnard 2003]
- testis (high expression); Mus musculus [van Dijk 2007]
- thymus (lowest expression); Mus musculus [Regnard 2003]

Variants:
- TTLL6_N705 is a stable and enzymatically active truncated protein version. Unlike the full-length enzyme TTLL6, the truncated protein does not localize to cilia; Mus musculus [van Dijk 2007]
- disruption of the TTLL1 and TTLL9 genes decrease the rates of cell multiplication and phagocytosis. Cells lacking both genes have fewer cortical microtubules and show defects in the maturation of basal bodies, in the TTLL1 and TTLL9 double knockout, a decrease in the levels of glutamylation on alpha-tubulin occurs, phenotype, overview; Tetrahymena thermophila [Wloga 2008a]
- C179A/Q180R/H362I (the mutant no longer discriminates between heterogenous glutamylated brain microtubules and unmodified microtubules, as both the kcat and Km are similar with these substrates. The triple-mutant has strong preference for glutamylating an unmodified alpha1B peptide); Mus musculus [Mahalingan 2020]
- E439A (inactive mutant of isoform TTLL6); Mus musculus [Lacroix 2010]
- K283A (the mutation reduces activity to the background level); Mus musculus [Mahalingan 2020]
- K377A (the mutation reduces activity to the background level); Mus musculus [Mahalingan 2020]
- Q180A (he mutation decreases the enzyme activity by 64% compared to the wild type enzyme); Mus musculus [Mahalingan 2020]

Subunits:
- x * 40000, SDS-PAGE; Crithidia fasciculata [Westermann 1999b]
- x * 49000, calculated from amino acid sequence; Mus musculus [Janke 2005]
- x * 49600, SDS-PAGE; Chlamydomonas reinhardtii [Kubo 2014]
- multimer (x * 8000 + x * 50000 + x * 32000, SDS-PAGE); Mus musculus [Regnard 2003]

Molecular weight:
- 360000 Da; Mus musculus [Regnard 1998]
- 360000 Da (gel filtration); Mus musculus [Regnard 1998]

pH optimum:
- the high pH optimum observed at low glutamate concentrations is a result of the free amine of glutamate (pK = 9.7 at 25°C) being the substrate for the reaction; Mus musculus [Regnard 1998]
- 8.3-8.9; Mus musculus [Regnard 1998]
- 9; Crithidia fasciculata [Westermann 1999b]
- 9 (assay at); Tetrahymena thermophila [Wloga 2008a]

pH range:
- 6.8-8.9 (the enzyme activity increases markedly with the pH going from 6.8 to 8.3, with a large optimum between 8.3 and 8.9, and then decreases sharply. At physiological pH, the activity is 15% of the maximal level); Mus musculus [Regnard 1998]
- 7.5-9.2 (pH 7.5: about 45% of maximal activity, pH 9.2: about 80% of maximal activity. When the glutamate concentration is raised to 6 mM, the activity is less dependent on pH, decreasing by only 40% between pH 8.7 and 6.8); Mus musculus [Regnard 1998]

Temperature optimum:
- 30 °C (assay at); Tetrahymena thermophila [Wloga 2008a]

Enzyme: EC 6.3.2.61: tubulin-glutamate ligase.
Protein:
- Tetrahymena thermophila, Mus musculus, Homo sapiens, Crithidia fasciculata, Chlamydomonas reinhardtii, Chlamydomonas reinhardtii CC-124, Drosophila melanogaster [Wloga 2008a, Regnard 1998, Wang 2022, Bodakuntla 2021, Westermann 1999a, Lacroix 2010, Westermann 1999b, Regnard 1999, Regnard 2003, Kubo 2014, Ikegami 2010, Devambez 2017, Janke 2005]
- TTHERM_00773080 (I7MCG4), Ttll1 (Q23SI8); Tetrahymena thermophila [Wloga 2008b]
- Ttll1 (Q91V51), Ttll5 (Q8CHB8), Ttll6 (A4Q9E8), Ttll11 (A4Q9F4), Ttll13 (A4Q9F6); Mus musculus [van Dijk 2007]
- TTLL4 (Q14679), TTLL5 (Q6EMB2); Homo sapiens [Van Dijk 2008]
- Ttll6 (A4Q9E8); Mus musculus [Mahalingan 2020]
- ttll6 (A8CVX7) (wild type TuAB and CD-41 GFP zebrafish lines); Danio rerio [Pathak 2011]

References:
[Wloga 2008a] Wloga, D.; Rogowski, K.; Sharma, N.; Van Dijk, J.; Janke, C.; Edde, B.; Bre, M.H.; Levilliers, N.; Redeker, V.; Duan, J.; Gorovsky, M.A.; Jerka-Dziadosz, M.; Gaertig, J. Glutamylation on alpha-tubulin is not essential but affects the assembly and functions of a subset of microtubules in Tetrahymena thermophila (2008), Eukaryot. Cell, 7, 1362-1372.
[Regnard 1998] Regnard, C.; Audebert, S.; Desbruyeres, E.; Denoulet, P.; Edde, B. Tubulin polyglutamylase partial purification and enzymatic properties (1998), Biochemistry, 37, 8395-8404 .
[Wloga 2008b] Wloga, D.; Rogowski, K.; Sharma, N.; van Dijk, J.; Janke, C.; Edde, B.; Bre, M.-H.; Levilliers, N.; Redeker, V.; Duan, J.; Gorovsky, M.A.; Jerka-Dziadosz, M.; Gaertig, J. Glutamylation on alpha-tubulin is not essential but affects the assembly and functions of a subset of microtubules in Tetrahymena thermophila (2008), Eukaryot. Cell, 7, 1362-1372 .
[Pathak 2011] Pathak, N.; Austin, C.A.; Drummond, I.A. Tubulin tyrosine ligase-like genes ttll3 and ttll6 maintain zebrafish cilia structure and motility (2011), J. Biol. Chem., 286, 11685-11695 .
[van Dijk 2007] van Dijk, J.; Rogowski, K.; Miro, J.; Lacroix, B.; Edde, B.; Janke, C. A targeted multienzyme mechanism for selective microtubule polyglutamylation (2007), Mol. Cells, 26, 437-448.
[Wang 2022] Wang, L.; Paudyal, S.; Kang, Y.; Owa, M.; Liang, F.; Spektor, A.; Knaut, H.; Sanchez, I.; Dynlacht, B. Regulators of tubulin polyglutamylation control nuclear shape and cilium disassembly by balancing microtubule and actin assembly (2022), Cell Res., 32, 190-209.
[Bodakuntla 2021] Bodakuntla, S.; Yuan, X.; Genova, M.; Gadadhar, S.; Leboucher, S.; Birling, M.C.; Klein, D.; Martini, R.; Janke, C.; Magiera, M.M. Distinct roles of alpha- and beta-tubulin polyglutamylation in controlling axonal transport and in neurodegeneration (2021), EMBO J., 40, e108498 .
[Westermann 1999a] Westermann, S.; Plessmann, U.; Weber, K. Synthetic peptides identify the minimal substrate requirements of tubulin polyglutamylase in side chain elongation (1999), FEBS Lett., 459, 90-94 .
[Van Dijk 2008] Van Dijk, J.; Miro, J.; Strub, J.; Lacroix, B.; Van Dorsselaer, A.; Edde, B.; Janke, C. Polyglutamylation is a post-translational modification with a broad range of substrates (2008), J. Biol. Chem., 283, 3915-3922 .
[Lacroix 2010] Lacroix, B.; Van Dijk, J.; Gold, N.; Guizetti, J.; Aldrian-Herrada, G.; Rogowski, K.; Gerlich, D.; Janke, C. Tubulin polyglutamylation stimulates spastin-mediated microtubule severing (2010), J. Cell Biol., 189, 945-954.
[Westermann 1999b] Westermann, S.; Schneider, A.; Horn, E.K.; Weber, K. Isolation of tubulin polyglutamylase from Crithidia; binding to microtubules and tubulin, and glutamylation of mammalian brain alpha- and beta-tubulins (1999), J. Cell Sci., 112, 2185-2193 .
[Regnard 1999] Regnard, C.; Desbruyeres, E.; Denoulet, P.; Edde, B. Tubulin polyglutamylase isozymic variants and regulation during the cell cycle in HeLa cells (1999), J. Cell Sci., 112, 4281-4289 .
[Regnard 2003] Regnard, C.; Fesquet, D.; Janke, C.; Boucher, D.; Desbruyeres, E.; Koulakoff, A.; Insina, C.; Travo, P.; Edde, B. Characterisation of PGs1, a subunit of a protein complex co-purifying with tubulin polyglutamylase (2003), J. Cell Sci., 116, 4181-4190 .
[Kubo 2014] Kubo, T.; Yanagisawa, H.A.; Liu, Z.; Shibuya, R.; Hirono, M.; Kamiya, R. A conserved flagella-associated protein in Chlamydomonas, FAP234, is essential for axonemal localization of tubulin polyglutamylase TTLL9 (2014), Mol. Biol. Cell, 25, 107-117 .
[Ikegami 2010] Ikegami, K.; Sato, S.; Nakamura, K.; Ostrowski, L.; Setou, M. Tubulin polyglutamylation is essential for airway ciliary function through the regulation of beating asymmetry (2010), Proc. Natl. Acad. Sci. USA, 107, 10490-10495 .
[Devambez 2017] Devambez, I.; van Dijk, J.; Benlefki, S.; Layalle, S.; Grau, Y.; Rogowski, K.; Parmentier, M.L.; Soustelle, L. Identification of DmTTLL5 as a major tubulin glutamylase in the Drosophila nervous system (2017), Sci. Rep., 7, 16254 .
[Janke 2005] Janke, C.; Rogowski, K.; Wloga, D.; Regnard, C.; Kajava, A.V.; Strub, J.M.; Temurak, N.; van Dijk, J.; Boucher, D.; van Dorsselaer, A.; Suryavanshi, S.; Gaertig, J.; Edde, B. Tubulin polyglutamylase enzymes are members of the TTL domain protein family (2005), Science, 308, 1758-1762 .
[Mahalingan 2020] Mahalingan, K.K.; Keith Keenan, E.; Strickland, M.; Li, Y.; Liu, Y.; Ball, H.L.; Tanner, M.E.; Tjandra, N.; Roll-Mecak, A. Structural basis for polyglutamate chain initiation and elongation by TTLL family enzymes (2020), Nat. Struct. Mol. Biol., 27, 802-813.